Reaction: 12-Ethyl-8-propyl-3-vinylbacteriochlorophyllide d + H2O <=> 12-Ethyl-8-propylbacteriochlorophyllide d
KEGG reaction R11512

Equation
12-Ethyl-8-propyl-3-vinylbacteriochlorophyllide d + H2O <=> 12-Ethyl-8-propylbacteriochlorophyllide d

Compounds
- H2O (C00001, H2O)
- 12-Ethyl-8-propyl-3-vinylbacteriochlorophyllide d (C21428, C35H36MgN4O3)
- 12-Ethyl-8-propylbacteriochlorophyllide d (C21433, C35H38MgN4O4)

Substrate-product pairs
- 12-Ethyl-8-propyl-3-vinylbacteriochlorophyllide d / 12-Ethyl-8-propylbacteriochlorophyllide d (RC02412)

Pathways
- Porphyrin metabolism (map00860)
- Biosynthesis of secondary metabolites (map01110)

Enzymes
- 3-vinyl bacteriochlorophyllide d 31-hydratase (EC 4.2.1.169)

Orthologs
- 3-vinyl bacteriochlorophyllide hydratase (bchV, K13603)
